Diagrammatic illustration of the dual mode of Rho function in keratinocyte differentiation
Negative control of keratinocyte differentiation by Rho/CRIK signaling coupled with up-regulation of KyoT1/2 (FHL1) expression. Maddalena Grossi, et al. Proc Natl Acad Sci U S A. 2005 Aug 9;102(32):11313-11318. PMC1183590, F6

Diagrammatic illustration of the dual mode of Rho function in keratinocyte differentiation. As discussed in the text, available data are consistent with a model whereby activation of the RhoA pathway plays a positive role at early times of keratinocyte differentiation, promoting establishment of cell–cell adhesion through activation of a specific effector, the PKN/PRK2 kinase. Rho signaling can have a second suppressive function on downstream gene expression events associated with differentiation. Such inhibitory function is mediated by a specific Rho effector, CRIK (Citron kinase), which is selectively down-modulated with differentiation, through an as yet uncharacterized mechanism, thereby allowing the normal process to occur.

Candidate Homo sapiens genes, from OCR of the figure and alias matching: CIT, CDH1, PKN2, RHOA
